MNXR165268: reaction in the MetaNetX namespace

Reaction: UDP + beta1-tomatine + H(+) = UDP-alpha-D-glucose + gamma-tomatine
Mass and charge balanced.
Compounds:
- UDP (MNXM1102128; chebi:58223), C9H11N2O12P2, charge -3, SMILES O=C1C=CN([C@@H]2O[C@H](COP(=O)([O-])OP(=O)([O-])[O-])[C@@H](O)[C@H]2O)C(=O)N1
- beta1-tomatine (MNXM119757; metacycM:CPD-18639), C45H75NO17, charge 0, SMILES C[C@H]1CC[C@]2(NC1)O[C@H]1C[C@H]3[C@@H]4CC[C@H]5C[C@@H](O[C@@H]6O[C@H](CO)[C@H](O[C@@H]7O[C@H](CO)[C@@H](O)[C@H](O)[C@H]7O[C@@H]7O[C@H](CO)[C@@H](O)[C@H](O)[C@H]7O)[C@H](O)[C@H]6O)CC[C@]5(C)[C@H]4CC[C@]3(C)[C@H]1[C@@H]2C
- H(+) (MNXM1; mnx:PROTON), H, charge 1, SMILES [H+]
- UDP-alpha-D-glucose (MNXM1364019; chebi:58885), C15H22N2O17P2, charge -2, SMILES O=C1C=CN([C@@H]2O[C@H](COP(=O)([O-])OP(=O)([O-])O[C@H]3O[C@H](CO)[C@@H](O)[C@H](O)[C@H]3O)[C@@H](O)[C@H]2O)C(=O)N1
- gamma-tomatine (MNXM521830; metacycM:CPD-18640), C39H65NO12, charge 0, SMILES C[C@H]1CC[C@]2(NC1)O[C@H]1C[C@H]3[C@@H]4CC[C@H]5C[C@@H](O[C@@H]6O[C@H](CO)[C@H](O[C@@H]7O[C@H](CO)[C@@H](O)[C@H](O)[C@H]7O)[C@H](O)[C@H]6O)CC[C@]5(C)[C@H]4CC[C@]3(C)[C@H]1[C@@H]2C
EC numbers: 2.4.1

The same reaction in each source database:
- MetaCyc RXN18C3-11: UDP-alpha-D-glucose + gamma-tomatine => beta1-tomatine + UDP + H+
